gastric carcinoma
Homo sapiens, PhosphoSitePlus disease-associated sites

Proteins with increased modification (1):
- MORC2 (MORC family CW-type zinc finger 2): S739-p increased (associated with the poor prognosis of clinical gastric cancer); PMID 25888627

Proteins with other changes (1):
- TLR4 (toll like receptor 4): T175-p mutation of site; PMID 16786156
